Organism: Homo sapiens

Regulation collected from pathway and interaction resources:
1. Signalling regulators without a cited paper, each activates [this gene product]: CDC42BPA, PPP1R12A, ROCK1, ROCK2 [Wang]
2. MEF2A (Myocyte-specific enhancer factor 2A) induces transcription of [this gene product] [NTNU.Curated; PMID 21798083]
3. SRF (Serum response factor) induces transcription of [this gene product] [ExTRI, NTNU.Curated; PMID 21798083]
4. YY1 (Transcriptional repressor protein YY1) represses transcription of [this gene product] [TFactS; PMID 17438126]
5. hsa-miR-23a-3p targets the mRNA of [this gene product] [miRTarBase; PMID 22771720]
6. Binding partners, no direction known: S100A4 [HINT, HPRD; PMID 14640694, 9405067]

Intercellular roles and location: intracellular

Target: MYH4
Identifier: Q9Y623
Protein name: Myosin-4